UBE2W: innate immunity interactions
Curated in InnateDB. Organism: Homo sapiens.

- Ubiquitination reaction involving UBE2W and TRIM5 (ubiquitination reaction; UBE2W as enzyme, TRIM5 as enzyme target). ubiquitinase assay, PMID 26101372